Pathway figure: MALAT1 as master regulator of biomarkers predictive of pan-cancer multi-drug resistance in the context of recalcitrant NRAS signaling pathway identified using systems-oriented approach
Paper: MALAT1 as master regulator of biomarkers predictive of pan-cancer multi-drug resistance in the context of recalcitrant NRAS signaling pathway identified using systems-oriented approach. Santosh Kumar, et al. Sci Rep. 2022;12:7540. PMC9085754, F4
Possible Homo sapiens genes, matched automatically to the figure's text: GATA3, GATA3-AS1, FOXD1, TCF7L2, SMAD2, TFAP2C, SPARC, FOS, H19, NORAD, E2F1, RUNX1, FN1, HOTAIR, LINC00458, RELA, NFKB1, EGR1, MIR100HG, HIF1A, NFIA, SP1, JUND, ERICD, CCAT2, LINC00473, SMAD3, MIR2052HG, JUNB, CEBPA, MALAT1, CD44

Caption: Regulatory network of LncRNAs-TFs-Driver genes and working model (a) Master regulatory network of LncRNA-TF-Driver genes. Regulatory interactions between lncRNAs, TFs and driver genes are depicted in this integrated network, b-c:EGR1 and MALAT1 subnetwork from the master regulatory network. (b) Transcription Factor EGR1 is observed to be regulating three hub genes (FN1, CD44 and TIMP1) and also being regulated by MALAT1 (c) EGR1-MALAT1 interaction (red-colored edge) and MALAT1-mRNA interaction (hub genes, green-colored edges) obtained from the ENCODE transcription factor targets dataset of the Harmonizome database and lncRNA-mRNA interaction database, respectively, (d): A working model for the regulation of key driver genes associated with pan-cancer multi-drug resistance: Transcription factor EGR1 may regulate MALAT1 transcription. After being transcribed, MALAT1 is predicted to bind to different sites, 5′-UTR, CDS, and 3′-UTR, of specific mRNAs, thereby regulating these key driver genes through cis-or trans-acting mechanisms.
